L-arginine biosynthesis in Histoplasma mississippiense (Darling's disease fungus)

Class: Amino-acid biosynthesis

Sub-pathway: L-ornithine and N-acetyl-L-glutamate from L-glutamate and N(2)-acetyl-L-ornithine (cyclic)
Step 1 of 1: Arginine biosynthesis bifunctional protein ArgJ, mitochondrial, gene HCAG_02997, UniProt A6R040, EC 2.3.1.35, 2.3.1.1
  N(2)-acetyl-L-ornithine + L-glutamate = N-acetyl-L-glutamate + L-ornithine [RHEA:15349]
  L-glutamate + acetyl-CoA = N-acetyl-L-glutamate + CoA + H(+) [RHEA:24292]
  Location: Mitochondrion matrix
  Evidence for the pathway: by sequence model

Sub-pathway: N(2)-acetyl-L-ornithine from L-glutamate
Step 1 of 4: Amino-acid acetyltransferase, mitochondrial, gene ARG2, UniProt A6RBX7, EC 2.3.1.1
  L-glutamate + acetyl-CoA = N-acetyl-L-glutamate + CoA + H(+) [RHEA:24292]
  Location: Mitochondrion
  Function: N-acetylglutamate synthase involved in arginine biosynthesis.
Step 1 of 4: Arginine biosynthesis bifunctional protein ArgJ, mitochondrial, gene HCAG_02997, UniProt A6R040, EC 2.3.1.35, 2.3.1.1
  N(2)-acetyl-L-ornithine + L-glutamate = N-acetyl-L-glutamate + L-ornithine [RHEA:15349]
  L-glutamate + acetyl-CoA = N-acetyl-L-glutamate + CoA + H(+) [RHEA:24292]
  Location: Mitochondrion matrix
  Function: Catalyzes two activities which are involved in the cyclic version of arginine biosynthesis: the synthesis of acetylglutamate from glutamate and acetyl-CoA, and of ornithine by transacetylation between acetylornithine and glutamate.
  Evidence for the pathway: by sequence model
